Biotransformation rule bt0305: 2,4-Dinitrophenol hydride complex derivative -> 2,4-Dinitrocyclohexanone derivative (EAWAG-BBD)

2,4,6-Trinitrophenol hydride complex derivative -> 2,4,6-Trinitrophenol dihydride complex derivative
Aerobic Likelihood: Unlikely
EAWAG-BBD Reaction(s):
- 2,4-DNP Hydride Meisenheimer complex ([O-][N+]([O-])=C1CC(C(=O)C=C1)=[N+]([O-])[O-]) + H+ + H- + 2 H+ => 2,4-Dinitrocyclohexanone ([O-][N+](=O)C1CCC(=O)C(C1)[N+]([O-])=O); catalysed by hydride transferase 1 (EC 1.3.99.-); via [2,4-Dinitrophenol dihydride Meisenheimer complex]; reference: Hofmann KW, Knackmuss HJ, Heiss G. Appl Environ Microbiol (2004) 70(5): 2854-60.
Comments:
This rule is part of the di- and trinitrophenol pathway super rule (bt0378).